Influenza A Virus (IAV) binds sialic acid glycan receptor
Key event 2158, AOP-Wiki

Level of organisation: Molecular
Cell type: epithelial cell
Organ: respiratory tract epithelium
Component: process receptor binding (GO:0005102), action occurrence
Downstream events: Influenza A virus (IAV) cell entry
Taxa (evidence): human (high), chicken (high), Pig (high), mouse (high), cat (moderate), dog (moderate), ferret (high), Syrian hamster (high), guinea pig (high), rhesus macaque (high)
Life stages: Adult, reproductively mature (high), During development and at adulthood (high)
Sex: Mixed (high)

Part of:
- Binding of Influenza A Virus (IAV) to Sialic Acid Glycan Receptor leads to viral infection proliferation (AOP 506, as molecular initiating event)

How it works:
Sialic acid was one of the first viral receptors identified5. Humans have 6 sialyl transferases that catalyze the addition of Sia with an a2,3 linkage to terminal galactose residues and 2 that catalyze the addition of an a2,6 linkage to terminal galactose residues6.
The HA receptor of the IAV attaches to the surface of the host cell via glycoconjugates that contain terminal sialic acid residues. The virus then “scans” the surface of the cell for the correct receptor, using its NA to remove nonproductive HA associations. The exact receptor is currently unknown however human influenza viruses preferentially bind sialic acid linked to galactose by a2,6 linkage, while avian influenza viruses prefer a2,3 linkages1. However, most viruses are not this dichotomous and the ability to bind sialic acid is more of a spectrum2. Additionally, the human respiratory tract contains both types of linkages as a gradient, with more a2,6 linked sialic acids present in the upper airway transitioning to more a2,3 linked sialic acids in the lower airway3. Some avian viruses can only replicate effectively in cells that express a2,3 linked sialic acids, which in humans is limited to the lower respiratory tract, which may serve as barrier to interspecies transmission and require that successful zoonosis is contingent upon the ability of the virus to bind a2,6 linked sialic acids, making this a marker of pandemic potential3. However, this is complicated by new evidence that non-binding sialic acids can contribute to enhanced binding and infection through hetero-multivalent interactions4. Individual hemagglutinin (HA) interactions with sialic acid glycan receptors are low affinity (KD ~0,5 to 20mM) leading to a low initial binding rate but high avidity is achieved through multivalent interactions with a receptor coated surface4.
Recent findings suggest phosphor-glycans are a potential alternative IAV receptor7. Additionally, two subtypes of IAV found exclusively in South and Central American bats (H17N10 and H18N11) use MHC class II for entry7,8.

How it is measured or detected:
Several studies have determined a dissociation constant (KD) for IAV and sialic acid glycan receptors as follows:
Reference | Technique | Binding partner | Measured Kd
Sauter, N. K. et al. Hemagglutinins from two influenza virus variants bind to sialic acid derivatives with millimolar dissociation constants: a 500-MHz proton nuclear magnetic resonance study. Biochemistry 28, 8388–8396 (1989). | 500-MHz proton nuclear magnetic resonance (NMR) | X-31BHA virus (H3N2) with a(2,3)-Sialyl- lactose | 3.2 mM
Xiong, X., Coombs, P., Martin, S. et al. Receptor binding by a ferret-transmissible H5 avian influenza virus. Nature 497, 392–396 (2013). https://doi.org/10.1038/nature12144 | microscale thermophoresis (MST) using recombinant HA trimers and surface biolayer interferometry (BLI) with purified viruses | A/Vietnam/1194/2004 (H5N1) with human and avian receptor | Human: 17mM Avian: 1.1mM
Fei, Y. et al. Characterization of Receptor Binding Profiles of Influenza A Viruses Using An Ellipsometry-Based Label-Free Glycan Microarray Assay Platform. Biomolecules 5, 1480–1498 (2015). | Glycan microarray with a scanning ellipsometry sensor | A/Memphis/1971 (A/Mem71, H3N1), A/Udorn/307/1972 (A/Udorn72, H3N2), and A/Philippines/2/82/X-79 (A/Philips, H3N2) with 24 synthetic glycans (oligosaccharides) including include four β1-4-linked galactosides, three β1-3-linked galactosides, one β-linked galactoside, one α-linked N-acetylgalactosaminide, eight α2-3-linked sialosides, and seven α2-6-linked sialosides | 100pM
Vachieri, S. G. et al. Receptor binding by H10 influenza viruses. Nature 511, 475–477 (2014). | Biolayer interferometry | H10 virus to human and avian receptor | Avian: 1.81 ± 0.39 mM Human: 1.39 ± 0.32 mM,
Other studies have characterized this interaction to identify species specificity:
Reference | Technique | Finding
Rogers, G., Paulson, J., Daniels, R. et al. Single amino acid substitutions in influenza haemagglutinin change receptor binding specificity. Nature 304, 76–78 (1983). https://doi.org/10.1038/304076a0 | Hemagglutination assay, HAI | Specific mutations at site 226 in HA impact sialic acid linkage binding preference
Rogers GN, Pritchett TJ, Lane JL, Paulson JC. Differential sensitivity of human, avian, and equine influenza A viruses to a glycoprotein inhibitor of infection: selection of receptor specific variants. Virology. 1983 Dec;131(2):394-408. doi: 10.1016/0042-6822(83)90507-x. PMID: 6197808. | Hemagglutination assay, HAI | Human, avian, and equine H3 Influenza A viruses have different abilities to bind sialic acid (human prefer 2,6, animals prefer 2,3).
Childs, R., Palma, A., Wharton, S. et al. Receptor-binding specificity of pandemic influenza A (H1N1) 2009 virus determined by carbohydrate microarray. Nat Biotechnol 27, 797–799 (2009). https://doi.org/10.1038/nbt0909-797 | Carbohydrate microarray | Pandemic viruses were able to bind both 2,6 and 2,3 linked sialyl glycans while seasonal viruses only bound 2,6
Matrosovich M, Tuzikov A, Bovin N, Gambaryan A, Klimov A, Castrucci MR, Donatelli I, Kawaoka Y. Early alterations of the receptor-binding properties of H1, H2, and H3 avian influenza virus hemagglutinins after their introduction into mammals. J Virol. 2000 Sep;74(18):8502-12. doi: 10.1128/jvi.74.18.8502-8512.2000. PMID: 10954551; PMCID: PMC116362. | Solid- phase receptor binding assay | Alteration of receptor binding efficiency may be a prerequisite for zoonosis
Crusat M, Liu J, Palma AS, Childs RA, Liu Y, Wharton SA, Lin YP, Coombs PJ, Martin SR, Matrosovich M, Chen Z, Stevens DJ, Hien VM, Thanh TT, Nhu le NT, Nguyet LA, Ha do Q, van Doorn HR, Hien TT, Conradt HS, Kiso M, Gamblin SJ, Chai W, Skehel JJ, Hay AJ, Farrar J, de Jong MD, Feizi T. Changes in the hemagglutinin of H5N1 viruses during human infection--influence on receptor binding. Virology. 2013 Dec;447(1-2):326-37. doi: 10.1016/j.virol.2013.08.010. Epub 2013 Sep 17. PMID: 24050651; PMCID: PMC3820038. | Hemagglutination assay, receptor binding assay using sialylglycopolymers, biolayer interferometry analysis, carbohydrate microarray analysis, crystallography | H5N1 infection of human leads to decreased ability to bind 2,3 linked sialic acid

References:
References:
- Paulson, J. and Rogers, G. Receptor determinants of human and animal influenza virus isolates: Differences in recptor specificity of the H3 hemagglutinin based on species of origin. Virology 127:2, 361-373 (1983). https://doi.org/10.1016/0042-6822(83)90150-2
- Get this from thesis
- Shinya, K., Ebina, M., Yamada, S. et al. Influenza virus receptors in the human airway. Nature 440, 435–436 (2006). https://doi.org/10.1038/440435a
- Liu, M., Huang, L.Z.X., Smits, A.A. et al. Human-type sialic acid receptors contribute to avian influenza A virus binding and entry by hetero-multivalent interactions. Nat Commun13, 4054 (2022). https://doi.org/10.1038/s41467-022-31840-0
- Matrosovich M, Herrler G, Klenk HD. Sialic Acid Receptors of Viruses. Top Curr Chem. 2015;367:1-28. doi: 10.1007/128_2013_466. PMID: 23873408; PMCID: PMC7120183.
- Human Protein Atlas proteinatlas.org
- Sempere Borau, M and Stertz, S Entry of Influenza A virus into host cells- recent progress and remaining challenges. Current Opinion in Virology. 2021 doi: https://doi.org/10.1016/j.coviro.2021.03.001
- Karakus, U., Thamamongood, T., Ciminski, K. et al. MHC class II proteins mediate cross-species entry of bat influenza viruses. Nature 567, 109–112 (2019). https://doi.org/10.1038/s41586-019-0955-3